AP1AR (Homo sapiens): relations recorded in Comparative Toxicogenomics Database

AP1AR is affected by 1,1,1-Trichloro-2-(o-chlorophenyl)-2-(p-chlorophenyl)ethane [PMID 18204070]; 2,3,7,8-tetrachlorodibenzodioxine [PMID 22298810]; FR900359 [PMID 37730182]; acrolein [PMID 32699268]; aflatoxin B1 [PMID 27153756]; all-trans-retinoic acid [PMID 33167477]; alpha-pinene [PMID 32699268]; bisphenol A [PMID 30903817]; caffeine [PMID 35688186]; cyclosporin A [PMID 20106945, 27989131]; dicrotophos [PMID 28302478]; diuron [PMID 35967413]; nickel sulfate [PMID 22714537]; ozone [PMID 32699268]; perfluorooctane-1-sulfonic acid [PMID 27153767]; sunitinib [PMID 31533062]; urethane [PMID 28818685]; valproic acid [PMID 29154799]; volatile organic compound [PMID 32699268].